EC 7.2.2.19: H+/K+-exchanging ATPase (BRENDA) (part 3 of 5)
Reaction: ATP + H2O + H+[side 1] + K+[side 2] = ADP + phosphate + H+[side 2] + K+[side 1]

Protein in Rattus norvegicus: studied in [Grishin 1999, Codina 1993, Shull 1990, Shull 1986, Beisvag 2003, Shin 2004, Pestov 2004, Codina 2005, Qiu Li 2006, Li 2004, Duerr 2008, Shin 2009, De Pont 2009, Duerr 2012]; Atp4a (P09626) [Koenderink 2004, Duerr 2010]; isozymes colonic HKalpha2, showing 3 splicing variants, and gastric HKalpha1 [Codina 2006]; female Wistar rats [Freitas 2008]; Sprague-Dawley rats [Tang 2010]
Reaction and mechanism in Rattus norvegicus: ATP + H2O + H+[side 1] + K+[side 2] = ADP + phosphate + H+[side 2] + K+[side 1] (orientation of the subunits in the membrane towards cytoplasmic and periplasmic sides and reaction mechanism, detailed overview) [Shin 2009]
Natural substrates and products in Rattus norvegicus: ATP + H2O + H+/in + K+/out -> ADP + phosphate + H+/out + K+/in (the enzyme could contribute to potassium and pH i regulation in cardiomyocytes) [Beisvag 2003]; ATP + H2O + H+/in + K+/out -> ADP + phosphate + H+/out + K+/in (the enzyme participates in K+ absorption and H+ secretion in the renal medulla, it is highly regulated in response to acid-base and electrolyte disturbances, colonic HKalpha2 plays a role in K+ and acid-base homeostasis as well as in early growth and development, it is also involved in maintainance of chronic metabolic alkalosis due to upregulation in hypokalemia, regulation of colonic HKalpha2 transcription and expression, overview) [Codina 2006]; ATP + H2O + H+/in + K+/out -> ADP + phosphate + H+/out + K+/in [Freitas 2008, Tang 2010, Duerr 2012]; the enzyme is involved in acid secretion from gastric mucosa, overview [Freitas 2008]; ATP + H2O + H+/in + K+/out -> ADP + phosphate + H+/out + K+/in (the H,K-ATPase is the final step of acid secretion) [Shin 2009]; a K+ efflux channel is associated with the gastric H,K-ATPase, KCNQ1-KCNE2 appears to be the K+ efflux channel that is essential for gastric acid secretion [Shin 2009]; ATP + H2O + H+/in + K+/out => ADP + phosphate + H+/out + K+/in [Duerr 2010]
Substrates and products in Rattus norvegicus: ATP + H2O + H+/in + K+/out -> ADP + phosphate + H+/out + K+/in [Grishin 1999, Codina 1993, Shin 2004, Qiu Li 2006, Codina 2006, Shin 2009]; ATP + H2O + H+/in + K+/out => ADP + phosphate + H+/out + K+/in (cation binding sites in the transmembrane domains TM42 to TM6, E2-conformation-specific salt bridge between the side chains of Lys791 in TM5 and Glu820 in TM6 of the cation binding pocket) [Duerr 2010]; activity tests of the recombinantly expressed enzyme by Rb+ uptake measurements, and voltage clamp fluorometry for site-specific labeling of H,KATPase-expressing TMRM-labeled oocytes [Duerr 2010]
Cofactors in Rattus norvegicus: ATP [Freitas 2008, Shin 2009]
Metals and ions in Rattus norvegicus: K+ high affinity binding site between Glu820 and Lys791 [Koenderink 2004]; Rb+ (uptake supported by both H+,K+-ATPase alpha subunit-Na+,K+-ATPase beta1 subunit complex or beta3 subunit complex, respectively, higher uptake in cells with H+,K+-ATPase alpha subunit-Na+,K+-ATPase beta1 subunit complex) [Li 2004]; Mg2+ required [Duerr 2008]; Mg2+ (required) [Freitas 2008, Shin 2009, De Pont 2009, Tang 2010]
Activators (+) in Rattus norvegicus: NH4+ stimulates ATPase activity of non-gastric H,K-ATPase-EGPLC by 40% as compared to wild-type [Qiu Li 2006]; H+ [De Pont 2009]
Inhibitors (-) in Rattus norvegicus: Omeprazole (binding at Cys813 and Cys892 is reversible both in vivo and in vitro) [Shin 2004]; pantoprazole (binding at Cys822 is irreversible) [Shin 2004]; SCH28080 low concentrations decrease phosphorylation levels of mutants with an E2 preference, whereas it hardly changes with E1-prefering mutants, even increases phosphorylation levels in the E820Q mutant [Koenderink 2004]; oubain binding affinity of wild-type is 2000fold lower than that of mutated enzyme in NH4+-stimulated Sf9 cells [Qiu Li 2006]; Ouabain (inhibits Rb+ uptake in a dose-dependent manner) [Li 2004]; Omeprazole [Duerr 2008, Shin 2009]; SCH 28080 [Duerr 2008]; Omeprazole (inhibits HKalpha1) [Codina 2006]; Ouabain (inhibits HKalpha2, but not HKalpha1) [Codina 2006]; SCH 28080 (inhibits HKalpha1, but not HKalpha2) [Codina 2006]; luteolin [Freitas 2008]; chlorofom extract of Baccharis illinita flowers inhibits the H+-K+-ATPase and gastric acid secretion in rat stomach [Freitas 2008]; 2-methyl-8-(phenylmethoxy)imidazo[1,2-a]pyridine-3-acetonitrile (i.e. SCH28080) [Shin 2009]; BYK36399 [Shin 2009]; esomeprazole [Shin 2009]; lansoprazole [Shin 2009]; inhibitor binding and inhibition kinetics [Shin 2009]; N-methyl-BYK36399 [Shin 2009]; pantoprazole [Shin 2009]; rabeprazole [Shin 2009]; timoprazole [Shin 2009]; digoxigenin (inhibition of mutant D312E/S319G/A778P/I795L/F802C, not of the wild-type enzyme) [De Pont 2009]; digoxin (inhibition of mutant D312E/S319G/A778P/I795L/F802C, not of the wild-type enzyme) [De Pont 2009]; dihydro-ouabain (inhibition of mutant D312E/S319G/A778P/I795L/F802C, not of the wild-type enzyme) [De Pont 2009]; wild-type non-gastric H,K-ATPase shows a very low affinity for ouabain [De Pont 2009]; ouabagenin (inhibition of mutant D312E/S319G/A778P/I795L/F802C, not of the wild-type enzyme) [De Pont 2009]; Ouabain (inhibition of mutant D312E/S319G/A778P/I795L/F802C, not of the wild-type enzyme) [De Pont 2009]; strophanthidin (inhibition of mutant D312E/S319G/A778P/I795L/F802C, not of the wild-type enzyme) [De Pont 2009]; Ba2+ (is a known inhibitor of K+ channels, and completely inhibits the whole-cell currents) [Tang 2010]; addition of trimethyltin chloride alters the whole-cell current and opens K+ channels in renal cells, overview [Tang 2010]; SCH28080 (H+/K+-ATPase inhibitor) [Tang 2010]; trimethyltin chloride (i.e. TMT, trimethyltin chloride directly inhibits the activity of H+/K+-ATPases in renal intercalated cells reducing urine K+ reabsorption and inducing hypokalemia. It increases potassium leakage from the kidney, raises urine pH, and inhibits H+/K+-ATPase activity both in vitro and in vivo. In toxicated rats, H+/K+-ATPase activity is positively correlated with the decrease of plasma K+ and blood pH but is negatively correlated with the increase of urine K+ and urine pH, while trimethyltin chloride does not change the expression of H+/K+-ATPase protein and mRNA) [Tang 2010]
Inhibitors (-) in Rattus norvegicus: SCH28080 (a K+-competitive inhibitor, SCH28080 is specific for both E2 and E2P conformations) [Duerr 2010]; vanadate (interacts specifically with the E2 conformational state) [Duerr 2010]
IC50 in Rattus norvegicus: 0.03 mM for luteolin [Freitas 2008]; 0.00017 mM for strophanthidin (pH 7.0, 37°C, mutant D312E/S319G/A778P/I795L/F802C) [De Pont 2009]; 0.00031 mM for Ouabain (pH 7.0, 37°C, mutant D312E/S319G/A778P/I795L/F802C) [De Pont 2009]; 0.00075 mM for digoxigenin (pH 7.0, 37°C, mutant D312E/S319G/A778P/I795L/F802C) [De Pont 2009]; 0.00076 mM for digoxin (pH 7.0, 37°C, mutant D312E/S319G/A778P/I795L/F802C) [De Pont 2009]; 0.0028 mM for ouabagenin (pH 7.0, 37°C, mutant D312E/S319G/A778P/I795L/F802C) [De Pont 2009]; 0.027 mM for dihydro-ouabain (pH 7.0, 37°C, mutant D312E/S319G/A778P/I795L/F802C) [De Pont 2009]
Function in Rattus norvegicus: direct H+/K+-ATPase inhibition by trimethyltin chloride in renal intercalated cells reduces urine K+ reabsorption and induces hypokalemia, overview [Tang 2010]; evolution (the ubiquitous Na,K-ATPase and the gastric H,K-ATPase belong to the PIIC subgroup of the extensive class of P-type ATPases, which use ATP hydrolysis for active transport of cations. A lysine residue within the highly conserved center of the fifth transmembrane segment in PIIC-type ATPase alpha-subunits is uniquely found in H,K-ATPases instead of a serine in all Na,K-ATPase, EC 3.6.3.9, isoforms) [Duerr 2010]
Expression in Rattus norvegicus: trimethyltin chloride does not change the expression of H+/K+-ATPase protein and mRNA [Tang 2010]
Localisation in Rattus norvegicus: apical plasma membrane (coinciding of the nongastric H-K-ATPase alpha subunit with the beta1 subunit of Na-K-ATPase) [Pestov 2004]; membrane [Codina 2005, Freitas 2008, Tang 2010]; apical plasma membrane [Li 2004]; plasma membrane [Duerr 2008]; membrane (membrane localization and topology model of HKalpha2, overview) [Codina 2006]; membrane (apical membrane, cytoplasmic tubular membranes in the resting state) [Shin 2009]; microvillus (microvilli of the expanded secretory canaliculus in the stimulated state of the parietal cell) [Shin 2009]; plasma membrane (transmembrane enzyme) [Duerr 2010]
Source tissue in Rattus norvegicus: colon (distal) [Codina 1993]; stomach (not expressed in any of the other tissues) [Shull 1990]; cardiac myocyte (expressed both at transcript and protein levels) [Beisvag 2003]; heart [Beisvag 2003]; prostate gland anterior lobe [Pestov 2004]; colon [Codina 2005]; colon (distal end) [Li 2004]; colon (colonic HKalpha2) [Codina 2006]; kidney [Codina 2006, Tang 2010]; colonic HKalpha2 splicing variant colonic HKalpha2C is upregulated in newborn rats and undetectable in adult rats [Codina 2006]; renal cortex (upregulation of HKalpha1) [Codina 2006]; renal medulla (upregulation of HKalpha2) [Codina 2006]; stomach (gastric HKalpha1) [Codina 2006]; stomach [Freitas 2008, Shin 2009, De Pont 2009, Duerr 2012]; oxyntic cell [Shin 2009]; renal medulla [Shin 2009]; brain (limbic system and cerebellum) [Tang 2010]; epithelium (renal) [Tang 2010]; renal cortex (primary cell culture) [Tang 2010]; gastrointestinal tract [Duerr 2010]
Post-translational modification in Rattus norvegicus: glycoprotein (seven potential N-linked glycosylation sites are located in the putative extracellular regions of the protein) [Shull 1990]; glycoprotein N-linked glycosylation of beta-subunit, the absence of the huge N-linked oligosaccharide moiety on the beta-subunit in the glycosylation-deficient Asn-to-Gln beta-mutants does not affect alpha/beta co-assembly, plasma membrane delivery or functional activity of the holoenzyme, differences in neither the voltage-dependent E1P/E2P ratio nor the kinetics of the E1P/E2P transition between holoenzymes comprising glycosylated and glycosylation-deficient beta-subunits, overview [Duerr 2008]; glycoprotein (the beta-subunit of HKalpha1 is heavily glycosylated) [Codina 2006]; glycoprotein (N-glycosylation of the beta subunit) [Shin 2009]; phosphoprotein (reversible phosphorylation of a highly conserved Asp residue, a hallmark of all P-type ATPases, is coupled to the transition between two principal conformational states and the corresponding phosphointermediates) [Duerr 2010]
Variants in Rattus norvegicus: E343D low spontaneous dephosphorylation rate [Koenderink 2004]; E343D/E820Q low spontaneous dephosphorylation rate [Koenderink 2004]; E820Q K+-insensitive activity and an E1 preference, E2 form-specific salt bridge between Glu820 and Lys791 is no longer possible [Koenderink 2004]; K791A K+ affinity is markedly reduced without altering the E2 preference of the enzyme [Koenderink 2004]; K791A/E343D no K+-independent ATPase activity [Koenderink 2004]; K791A/E343D/E820Q completely K+-insensitive [Koenderink 2004]; K791A/E820Q no K+-independent ATPase activity [Koenderink 2004]; K791R K+-stimulated ATPase acitvity hardly significant [Koenderink 2004]; K791R/E343D no K+-independent ATPase activity, no K+-stimulated dephosphorylation activity [Koenderink 2004]; K791R/E343D/E820Q no K+-stimulated dephosphorylation activity [Koenderink 2004]; K791R/E820Q some K+-independent ATPase activity, no K+-stimulated dephosphorylation activity [Koenderink 2004]; K791S rather similar properties than the K791A mutant [Koenderink 2004]; A778P/C781T expression level rather similar to that of the recombinant enzyme, ability of binding 3(H)ouabain with high affinity [Qiu Li 2006]; A778P/C781T/Y786F/V788I/G790N/L791I/I795L/I798V/F802C expression level and 3(H)ouabain binding level rather similar to that of the recombinant enzyme [Qiu Li 2006]; I795L/I798V/F802C expression level rather similar to that of the recombinant enzyme, ability of binding 3(H)ouabain with high affinity [Qiu Li 2006]; Y309T/V310W/D312E/I314V/S319G expression level rather similar to that of the recombinant enzyme, ability of binding 3(H)ouabain with high affinity [Qiu Li 2006]; Y309T/V310W/D312E/I314V/S319G/A778P/C781T/I795L/I798V/F802C expression level rather similar, but 3(H)ouabain binding level significantly higher than that of the recombinant enzyme [Qiu Li 2006]; Y309T/V310W/D312E/I314V/S319G/A778P/C781T/I795L/I798V/F802C/C802F 3(H)ouabain binding level significantly lower than that of mutant Y309T/V310W/D312E/I314V/S319G/A778P/C781T/I795L/I798V/F802C [Qiu Li 2006]; Y309T/V310W/D312E/I314V/S319G/A778P/C781T/I795L/I798V/F802C/E312D 3(H)ouabain binding level significantly lower than that of mutant Y309T/V310W/D312E/I314V/S319G/A778P/C781T/I795L/I798V/F802C [Qiu Li 2006]; Y309T/V310W/D312E/I314V/S319G/A778P/C781T/I795L/I798V/F802C/G319S 3(H)ouabain binding level significantly lower than that of mutant Y309T/V310W/D312E/I314V/S319G/A778P/C781T/I795L/I798V/F802C [Qiu Li 2006]; Y309T/V310W/D312E/I314V/S319G/A778P/C781T/I795L/I798V/F802C/L795I 3(H)ouabain binding level significantly lower than that of mutant Y309T/V310W/D312E/I314V/S319G/A778P/C781T/I795L/I798V/F802C [Qiu Li 2006]
Variants in Rattus norvegicus: Y309T/V310W/D312E/I314V/S319G/A778P/C781T/I795L/I798V/F802C/P778A 3(H)ouabain binding level significantly lower than that of mutant Y309T/V310W/D312E/I314V/S319G/A778P/C781T/I795L/I798V/F802C [Qiu Li 2006]; Y309T/V310W/D312E/I314V/S319G/A778P/C781T/I795L/I798V/F802C/T309Y 3(H)ouabain binding level not significantly different from that of mutant Y309T/V310W/D312E/I314V/S319G/A778P/C781T/I795L/I798V/F802C [Qiu Li 2006]; Y309T/V310W/D312E/I314V/S319G/A778P/C781T/I795L/I798V/F802C/T781C 3(H)ouabain binding level not significantly different from that of mutant Y309T/V310W/D312E/I314V/S319G/A778P/C781T/I795L/I798V/F802C [Qiu Li 2006]; Y309T/V310W/D312E/I314V/S319G/A778P/C781T/I795L/I798V/F802C/V314I 3(H)ouabain binding level not significantly different from that of mutant Y309T/V310W/D312E/I314V/S319G/A778P/C781T/I795L/I798V/F802C [Qiu Li 2006]; Y309T/V310W/D312E/I314V/S319G/A778P/C781T/I795L/I798V/F802C/V798I 3(H)ouabain binding level not significantly different from that of mutant Y309T/V310W/D312E/I314V/S319G/A778P/C781T/I795L/I798V/F802C [Qiu Li 2006]; Y309T/V310W/D312E/I314V/S319G/A778P/C781T/I795L/I798V/F802C/W310V 3(H)ouabain binding level significantly higher that of mutant Y309T/V310W/D312E/I314V/S319G/A778P/C781T/I795L/I798V/F802C [Qiu Li 2006]; Y309T/V310W/D312E/I314V/S319G/A778P/C781T/Y786F/V788I/G790N/L791I expression level and 3(H)ouabain binding level rather similar to that of the recombinant enzyme [Qiu Li 2006]; Y309T/V310W/D312E/I314V/S319G/A778P/C781T/Y786F/V788I/G790N/L791I/I795L/I798V/F802C expression level rather similar, but 3(H)ouabain binding level significantly higher than that of the recombinant enzyme [Qiu Li 2006]; Y309T/V310W/D312E/I314V/S319G/Y786F/V788I/G790N/L791I/I795L/I798V/F802C expression level and 3(H)ouabain binding level rather similar to that of the recombinant enzyme [Qiu Li 2006]; Y786F/V788I/G790N/L791I expression level rather similar to that of the recombinant enzyme [Qiu Li 2006]; the absence of the huge N-linked oligosaccharide moiety on the beta-subunit in the glycosylation-deficient Asn-to-Gln beta-mutants does not affect alpha/beta co-assembly, plasma membrane delivery or functional activity of the holoenzyme, differences in neither the voltage-dependent E1P/E2P ratio nor the kinetics of the E1P/E2P transition between holoenzymes comprising glycosylated and glycosylation-deficient beta-subunits, overview [Duerr 2008]; N103Q site-directed mutagenesis, the mutation of the glycosylation site does not alter the enzyme's properties compared to the wild-type enzyme [Duerr 2008]
Variants in Rattus norvegicus: N130Q site-directed mutagenesis, the mutation of the glycosylation site does not alter the enzyme's properties compared to the wild-type enzyme [Duerr 2008]; N146Q site-directed mutagenesis, the mutation of the glycosylation site does not alter the enzyme's properties compared to the wild-type enzyme [Duerr 2008]; N161Q site-directed mutagenesis, the mutation of the glycosylation site does not alter the enzyme's properties compared to the wild-type enzyme [Duerr 2008]; N193Q site-directed mutagenesis, the mutation of the glycosylation site does not alter the enzyme's properties compared to the wild-type enzyme [Duerr 2008]; N225Q site-directed mutagenesis, the mutation of the glycosylation site does not alter the enzyme's properties compared to the wild-type enzyme [Duerr 2008]; N99Q site-directed mutagenesis, the mutation of the glycosylation site does not alter the enzyme's properties compared to the wild-type enzyme [Duerr 2008]; K791S (the mutation greatly reduces enzyme activity as well as increases the Ki for 2-methyl-8-(phenylmethoxy)imidazo[1,2-a]pyridine-3-acetonitrile) [Shin 2009]; mutations towards the exoplasmic surface of TM4, TM5, TM6, the loop between TM5 and TM6, and one site at the end of TM8 altered either the Ki or change the nature of inhibition from strictly competitive to mixed or even non-competitive without affecting ion affinity [Shin 2009]; D312E/S319G/A778P/I795L/F802C (a ouabain-sensitive mutant of the non-gastric H,K-ATPase, with the mutant enzyme, strophanthidin and dihydroouabain have a higher and digoxin has a lower affinity than ouabain) [De Pont 2009]; E820A (site-directed mutagenesis, shows altered pH dependence compared to the wild-type enzyme) [Duerr 2010]; E820D (site-directed mutagenesis, charge-conserving mutation, slight preference of the mutants for the E2P state, shows no altered pH dependence compared to the wild-type enzyme) [Duerr 2010]; E820K (site-directed mutagenesis, charge-inverting mutation, no shift in the conformational distribution toward E1P) [Duerr 2010]; E820Q (site-directed mutagenesis, shows altered pH dependence compared to the wild-type enzyme) [Duerr 2010]; K791A (site-directed mutagenesis, charge-neutralizing amino acid replacement, insertion of the Lys791 mutations into the backbone of H,KATPase mutant S806C, which carries a reporter cysteine for site-specific fluorescence labeling. The mutation causes a conformational shift toward the E1P-state and a shift to more positive potentials compared with the wild-type) [Duerr 2010]
Variants in Rattus norvegicus: K791E (site-directed mutagenesis, charge-inverting mutation, insertion of the Lys791 mutations into the backbone of H,KATPase mutant S806C, which carries a reporter cysteine for site-specific fluorescence labeling. The mutation causes a conformational shift toward the E1P-state and a shift to more positive potentials compared with the wild-type) [Duerr 2010]; K791R (site-directed mutagenesis, charge-inverting mutation, insertion of the Lys791 mutations into the backbone of H,KATPase mutant S806C, which carries a reporter cysteine for site-specific fluorescence labeling. The mutation causes a conformational shift toward the E1P-state and a shift to more positive potentials compared with the wild-type) [Duerr 2010]; K791S (site-directed mutagenesis, charge-neutralizing amino acid replacement, insertion of the Lys791 mutations into the backbone of H,KATPase mutant S806C, which carries a reporter cysteine for site-specific fluorescence labeling. The mutation causes a conformational shift toward the E1P-state and a shift to more positive potentials compared with the wild-type) [Duerr 2010]; inversion of the salt bridge polarity does not rescue function does not necessarily exclude that Lys791 and Glu820 in the wild-type proton pump interact in an E2P-stabilizing manner [Duerr 2010]; S806C (a single cysteine replacement in the TM5/TM6 extracellular loop of the alpha-subunit. The S806C mutation enables site-specific labeling of H,K-ATPase with the environmentally sensitive fluorophore TMRM, the S806C mutation does not affect the transport properties of gastric H,K-ATPase) [Duerr 2010]; S806C (the mutation does not affect ion transport activity) [Duerr 2012]
Subunits in Rattus norvegicus: x * 33625, calculation from nucleotide sequence [Shull 1990]; oligomer [Duerr 2008]; dimer (alphabeta composition of HKalpha1 and HKalpha2, 1 * 35000, beta-subunit of HKalpha1) [Codina 2006]; beta1-Na+,K+-ATPase is the physiologic beta-subunit of colonic HKalpha2 [Codina 2006]; heterodimer (alphabeta structure, determination of the primary structure of the gastric H,K-ATPase alpha subunit containing the catalytic site, sequence comparison) [Shin 2009]; a cluster of intramembranal carboxylic amino acids is located in the middle of the transmembrane segments TM4, TM5,TM6, and TM8 of the alpha-subunit that contains the ion binding domain in this enzyme and the ATPase [Shin 2009]; homology model of the gastric H,K-ATPase in the E2 state [Duerr 2010]
Molecular weight in Rattus norvegicus: 33625 Da (x * 33625, calculation from nucleotide sequence) [Shull 1990]; 35000 Da (alphabeta composition of HKalpha1 and HKalpha2, 1 * 35000, beta-subunit of HKalpha1) [Codina 2006]
pH optimum in Rattus norvegicus: 7.4 (assay at) [Freitas 2008]; 7 (assay at) [De Pont 2009]; 7.2-7.3 (assay at) [Tang 2010]
Temperature optimum in Rattus norvegicus: 22 assay at room temperature [Duerr 2008]; 37 °C (assay at) [Freitas 2008, De Pont 2009, Tang 2010]
Cloning in Rattus norvegicus: beta-subunit expressed in Xenopus laevis oocytes [Codina 1993]; beta-subunit [Shull 1990]; transfection of Saccharomyces cerevisiae AH109 with pGBKT7 containing an insert encoding the 84 carboxy-terminal acids of HKalpha2, cotransfection of HEK-293 cells with HKalpha2 plus NKbeta1 [Codina 2005]; catalytic subunit of the enzyme, in which several amino acids from Na,K-ATPase are incorporated, expressed with the Na,K-ATPase beta1 subunit in Xenopus laevis oocytes, expression of non-gastric H,K-ATPase-EGPLC and the Na,K-ATPase beta1-subunit in Sf9 cells using the baculovirus expression system [Qiu Li 2006]; into pcDNA3.1(+)-Neo, cotransfection of HEK-293 cells with H+,K+-ATPase alpha subunit plus Na+,K+-ATPase beta1 subunit or beta3 subunit, respectively [Li 2004]; expression of the wild-type H,K-ATPase, alpha- and beta-subunits, and glycosylation-deficient Asn-to-Gln beta-mutants in Xenopus laevis oocytes [Duerr 2008]; regulation of colonic HKalpha2 transcription and expression, overview [Codina 2006]; expression of alpha-subunit of wild-type and mutant enzymes in Spodopera frugiperda Sf9 cell membranes using the baculovirus transfection system [De Pont 2009]; expression of the beta-subunit and a modified form of the alpha-subunit with a single cysteine replacement in the TM5/TM6 extracellular loop, i.e. S806C, in Xenopus laevis oocytes [Duerr 2010]; expressed in Xenopus laevis oocytes [Duerr 2012]
Purification in Rattus norvegicus: recombinant wild-type and mutant enzymes partially from Xenopus laevis oocytes by plasma membrane preparation [Duerr 2008]
Application in Rattus norvegicus: beta1 subunit is the predominant isoform in nongastric H-K-ATPase [Pestov 2004]; CD63 functions as a negative regulator of the colonic H+-K+-ATPase, specifically interacts with carboxy terminus of the enzyme, supression of CD63 protein synthesis in HEK-293 cells increases Rb+ uptake by the HKalpha2/NKbeta1 complex [Codina 2005]; the salt bridge between Glu820 and Lys791 is essential for high-affinity K+ binding and the E2 preference of the enzyme [Koenderink 2004]; Na+,K+-ATPase is likely to represent the most physiologic and efficient subunit for H+,K+-ATPase alpha subunit assembly in distal colon [Li 2004]
Names used in Rattus norvegicus: gastric H+/K+-ATPase [Beisvag 2003]; H(+),K(+)-ATPase [Shin 2004]; nongastric H-K-ATPase [Pestov 2004]; H+-K+-ATPase [Codina 2005, Freitas 2008]; HKalpha2 [Codina 2005, Codina 2006]; gastric H,K-ATPase [Koenderink 2004, Duerr 2012]; non-gastric H,K-ATPase [Qiu Li 2006, De Pont 2009]; H+,K+-ATPase [Li 2004, Codina 2006]; H,K-ATPase [Duerr 2008, Duerr 2010]; H+,K+-adenosine triphosphatase [Codina 2006]; HKalpha1 [Codina 2006]; the enzymes belong to the X+,K+-ATPase superfamily [Codina 2006]; gastric HK-ATPase [Shin 2009]; the enzyme is a member of the P2-type ATPase family [Shin 2009]; H+/K+-ATPase [Tang 2010, Duerr 2010]
KM (mM) in Rattus norvegicus: kinetics, wild-type and mutant enzymes, overview [Duerr 2008]
Specific activity (µmol/min/mg) in Rattus norvegicus: activity measurement by voltage-clamp fluorometry [Duerr 2008]
pH Optimum in Rattus norvegicus: 7.4 assay at [Duerr 2008]

References:
[Grishin 1999] Grishin, A.V.; Reinhard, J.; Dunbar, L.A.; Courtois-Coutry, N.; Wang, T.; Giebisch, G.; Caplan, M.J. Nongastric H+,K+-ATPase: Cell biologic and functional properties (1999), Semin. Nephrol., 19, 421-430.
[Codina 1993] Codina, J.; Kone, B.C.; Delmas-Mata, J.T.; DuBose, T.D. Functional expression of the colonic H+,K+-ATPase alpha-subunit. Pharmacologic properties and assembly with H+,K+-ATPase beta-subunit (1993), J. Biol. Chem., 271, 29759-29763.
[Shull 1990] Shull, G.E. cDNA cloning of the beta-subunit of the rat gastric H,K-ATPase (1990), J. Biol. Chem., 265, 12123-12126.
[Shull 1986] Shull, G.E.; Linrel, J.B. Molecular cloning of the rat stomach (H+ / K+)-ATPase (1986), J. Biol. Chem., 261, 16788-16791.
[Beisvag 2003] Beisvag, V.; Falck, G.; Loennechen, J.P.; Qvigstad, G.; Jynge, P.; Skomedal, T.; Osnes, J.B.; Sandvik, A.K.; Ellingsen, O. Identification and regulation of the gastric H+/K+-ATPase in the rat heart (2003), Acta Physiol. Scand., 179, 251-262.
[Shin 2004] Shin, J.M.; Sachs, G. Differences in binding properties of two proton pump inhibitors on the gastric H(+),K(+)-ATPase in vivo (2004), Biochem. Pharmacol., 68, 2117-2127.
[Pestov 2004] Pestov, N.B.; Korneenko, T.V.; Radkov, R.; Zhao, H.; Shakhparonov, M.I.; Modyanov, N.N. Identification of the b-subunit for nongastric H-K-ATPase in rat anterior prostate (2004), Am. J. Physiol., 286, C1229-C1237.
[Codina 2005] Codina, J.; Li, J.; DuBose, T.D., Jr. CD63 interacts with the carboxy terminus of the colonic H+-K+-ATPase to increase plasma membrane localization and 86Rb+ uptake (2005), Am. J. Physiol., 288, C1279-C1286.
[Koenderink 2004] Koenderink, J.B.; Swarts, H.G.P.; Willems, P.H.G.M.; Krieger, E.; De Pont, J.J.H.H.M. A conformation-specific interhelical salt bridge in the K+ binding site of gastric H,K-ATPase (2004), J. Biol. Chem., 279, 16417-16424.
[Qiu Li 2006] Qiu Li, Y.; Swarts Herman, G.P.; Tonk Elisa, C.M.; Willems Peter, H.G.M.; Koenderink Jan, B.; De Pont Jan Joep, H.H.M. Conversion of the low affinity ouabain-binding site of non-gastric H,K-ATPase into a high affinity binding site by substitution of only five amino acids (2006), J. Biol. Chem., 281, 13533-13539.
[Li 2004] Li, J.; Codina, J.; Petroske, E.; Werle, M.J.; Willingham, M.C.; DuBose, T.D. The effect of beta-subunit assembly on function and localization of the colonic H+,K+-ATPase alpha-subunit (2004), Kidney Int., 66, 1068-1075.
[Duerr 2008] Duerr, K.L.; Tavraz, N.N.; Zimmermann, D.; Bamberg, E.; Friedrich, T. Characterization of Na,K-ATPase and H,K-ATPase enzymes with glycosylation-deficient beta-subunit variants by voltage-clamp fluorometry in Xenopus oocytes (2008), Biochemistry, 47, 4288-4297.
[Codina 2006] Codina, J.; DuBose, T.D. Molecular regulation and physiology of the H+,K+-ATPases in kidney (2006), Semin. Nephrol., 26, 345-351.
[Freitas 2008] Freitas, C.S.; Baggio, C.H.; Finau, J.; Anginoni, M.; Pizzolatti, M.G.; Santos, A.R.; Marques, M.C. Inhibition of H+/K+ ATPase in the gastroprotective effect of Baccharis illinita DC (2008), J. Pharm. Pharmacol., 60, 1105-1110.
[Shin 2009] Shin, J.M.; Munson, K.; Vagin, O.; Sachs, G. The gastric HK-ATPase: structure, function, and inhibition (2009), Pflugers Arch., 457, 609-622.
[De Pont 2009] De Pont, J.J.; Swarts, H.G.; Karawajczyk, A.; Schaftenaar, G.; Willems, P.H.; Koenderink, J.B. The non-gastric H,K-ATPase as a tool to study the ouabain-binding site in Na,K-ATPase (2009), Pflugers Arch., 457, 623-634.
[Tang 2010] Tang, X.; Yang, X.; Lai, G.; Guo, J.; Xia, L.; Wu, B.; Xie, Y.; Huang, M.; Chen, J.; Ruan, X.; Sui, G.; Ge, Y.; Zuo, W.; Zhao, N.; Zhu, G.; Zhang, J.; Li, L.; Zhou, W. Mechanism underlying hypokalemia induced by trimethyltin chloride: Inhibition of H+/K+-ATPase in renal intercalated cells (2010), Toxicology, 271, 45-50.
[Duerr 2010] Duerr, K.L.; Seuffert, I.; Friedrich, T. Deceleration of the E1P-E2P transition and ion transport by mutation of potentially salt bridge-forming residues Lys-791 and Glu-820 in gastric H+/K+-ATPase (2010), J. Biol. Chem., 285, 39366-39379.
[Duerr 2012] Duerr, K.L.; Tavraz, N.N.; Friedrich, T. Control of gastric H,K-ATPase activity by cations, voltage and intracellular pH analyzed by voltage clamp fluorometry in Xenopus oocytes (2012), PLoS ONE, 7, e33645.